probable transcriptional regulator (PA2846)

Organism: Pseudomonas aeruginosa PAO1
Location: Cytoplasmic
General function: regulation of transcription, DNA-templated
Specific function: sequence-specific DNA binding transcription factor activity